Pathway figure: Cell cycle regulation by miRNA and their targets dysregulated in cervical cancer
Paper: A Comprehensive Review of Dysregulated miRNAs Involved in Cervical Cancer. Garima Sharma, et al. Curr Genomics. 2014 Aug;15(4):310-323. PMC4133953, F8
Automatic matches of the figure's words to Homo sapiens gene names (unchecked): CDC25C, CDC25A, CDK2, CDK1, CDK6, CDK4, CCND1, MIR372, FOXO1

Caption: Cell cycle regulation by miRNA and their targets dysregulated in cervical cancer. Legend: ↑ represents upregulation, ↓ represents downregulation, ┬ represents unknown pathway.
